Regulon: agaR regulon
Organism: Escherichia coli K-12 MG1655
Source: CoryneRegNet 7
Regulator gene: b3131, DNA-binding transcriptional repressor AgaR

Repressed targets (11):
Operon starting at b3132
  - agaV (b3133), N-acetyl-D-galactosamine specific PTS enzyme IIB component: experimental (RegulonDB)
  - agaA (b3135), pseudo: experimental (RegulonDB)
  - kbaZ (b3132), putative tagatose-1,6-bisphosphate aldolase 1 chaperone: site TTTCATTATGTTTCTTTTGT and TTTCGTTTTATTTTTATCTC and TCAACTGAAACAAAACGAAA, experimental (RegulonDB)
  - agaW (b3134), pseudo: experimental (RegulonDB)
Operon starting at b3136
  - kbaY (b3137), tagatose-1,6-bisphosphate aldolase 1: experimental (RegulonDB)
  - agaC (b3139), cryptic galactosamine-specific PTS enzyme IIC component: experimental (RegulonDB)
  - agaI (b3141), putative deaminase AgaI: experimental (RegulonDB)
  - agaB (b3138), cryptic galactosamine-specific PTS enzyme IIB component: experimental (RegulonDB)
  - agaS (b3136), putative galactosamine-6-phosphate deaminase/isomerase: site GGTCAATTAGCTTCGTTTTG and TTTCTTTTTCTTTCGTTTTG and ATCCCTTTTGCTTCCTTTAT and TTTCGTTTTATTTCTTTTTT and TTTCAGTTTCTTTTCTATAG and CCAAGTGAAATGAAACGAAA, experimental (RegulonDB)
  - agaD (b3140), cryptic galactosamine-specific PTS enzyme IID component: experimental (RegulonDB)
- agaR (b3131), DNA-binding transcriptional repressor AgaR: site TTTCGTTTCATTTCGTTTTG and ACGCCTTTCTATTAAGCAAA, experimental (RegulonDB)
